Reaction: dihydroxyacetone (MNXM460) [side 1] = dihydroxyacetone (MNXM460) [side 2]
Mass and charge balanced. Transport between compartments.
Compounds:
- dihydroxyacetone (MNXM460; chebi:16016), C3H6O3, charge 0, SMILES O=C(CO)CO

The same reaction in each source database:
- BiGG: Dihydroxyacetone [cytosol] = Dihydroxyacetone [extracellular]
- BiGG: Dihydroxyacetone [periplasm] = Dihydroxyacetone [extracellular]
- BiGG: Dihydroxyacetone [cytosol] = Dihydroxyacetone [periplasm]
- BiGG: Dihydroxyacetone [model boundary] = Dihydroxyacetone [extracellular]
- MetaCyc: dihydroxyacetone [outside] => dihydroxyacetone [inside]
- ModelSEED: Glycerone [outside] = Glycerone [inside]
- ModelSEED: Glycerone [inside] = Glycerone [outside]

Names: Dihydroxyacetone transport via facilitated diffusion; Dihydroxyacetone transport via diffusion (extracellular to periplasm); Dihydroxyacetone transport via facilitated diffusion (periplasm); Dihydroxyacetone exchange; DHAt; Dihydroxyacetone transport via diffusion; DHAtex; DHAtpp

Source identifiers: BiGG DHAt, BiGG DHAtex, BiGG DHAtpp, BiGG EX_dha_e, MetaCyc TRANS-RXN0-559, ModelSEED rxn05532, ModelSEED rxn08325, ModelSEED rxn08326
MetaNetX MNXR97367
